Reaction: O2 + 2,3-Dihydroxyphenoxyacetic acid <-> 2-Hydroxyhexa-2,4-dienoic acid-6-carboxymethylester (SABIO-RK)
MetaNetX Reaction: MNXR172939

Escherichia coli: 3-carboxyethylcatechol 2,3-dioxygenase (EC 1.13.11.16).
  O2 + 2,3-Dihydroxyphenoxyacetic acid => 2-Hydroxyhexa-2,4-dienoic acid-6-carboxymethylester; rate law Michaelis-Menten; pH 8, 20 °C; Km(2,3-Dihydroxyphenoxyacetic acid) 0.0003 M, concentration(2,3-Dihydroxyphenoxyacetic acid) 6e-05 to 0.0015 M